MNXR189150: (25R)-5beta-cholestane-3alpha,7alpha,12alpha,26-tetraol:NAD+ 26-oxidoreductase

Reaction: (25R)-5beta-cholestane-3alpha,7alpha,12alpha,26-tetrol + 2 H(+) + O2 + 2 a reduced  adrenodoxin = 2 an oxidized adrenodoxin + (25R)-3alpha,7alpha,12alpha-trihydroxy-5beta-cholestan-26-al + 2 H2O
Mass and charge balanced.
Compounds:
- (25R)-5beta-cholestane-3alpha,7alpha,12alpha,26-tetrol (MNXM1104088; chebi:48939), C27H48O4, charge 0, SMILES C[C@@H](CO)CCC[C@@H](C)[C@H]1CC[C@H]2[C@@H]3[C@H](O)C[C@@H]4C[C@H](O)CC[C@]4(C)[C@H]3C[C@H](O)[C@]12C
- H(+) (MNXM1; mnx:PROTON), H, charge 1, SMILES [H+]
- O2 (MNXM735438; chebi:15379), O2, charge 0, SMILES O=O
- a reduced  adrenodoxin (MNXM804; metacycM:Reduced-adrenal-ferredoxins), Fe2S2*8, charge 1, SMILES [*][*][Fe+2]1([*][*])[S-2][Fe+3]([*][*])([*][*])[S-2]1
- an oxidized adrenodoxin (MNXM1195; metacycM:Oxidized-adrenal-ferredoxins), Fe2S2*8, charge 2, SMILES [*][*][Fe+3]1([*][*])[S-2][Fe+3]([*][*])([*][*])[S-2]1
- (25R)-3alpha,7alpha,12alpha-trihydroxy-5beta-cholestan-26-al (MNXM730282; chebi:48940), C27H46O4, charge 0, SMILES C[C@H](CCC[C@@H](C)C=O)[C@H]1CC[C@H]2[C@@H]3[C@H](O)C[C@@H]4C[C@H](O)CC[C@]4(C)[C@H]3C[C@H](O)[C@]12C
- H2O (WATER; mnx:WATER), H2O, charge 0, SMILES [H]O[H]
EC numbers: 1.14.15.15 (cholestanetriol 26-monooxygenase)

The same reaction in each source database:
- KEGG R03507: 3alpha,7alpha,12alpha,26-Tetrahydroxy-5beta-cholestane + Oxygen + 2 H+ + 2 Reduced adrenal ferredoxin <=> 3alpha,7alpha,12alpha-Trihydroxy-5beta-cholestan-26-al + 2 H2O + 2 Oxidized adrenal ferredoxin
- MetaCyc CHOLESTANETETRAOL-26-DEHYDROGENASE-RXN ((25R)-5beta-cholestane-3alpha,7alpha,12alpha,26-tetraol:NAD+ 26-oxidoreductase; 5beta-cholestane-3alpha,7alpha,12alpha,26-tetrol dehydrogenase; cholestanetetrol 26-dehydrogenase): (25R)-5beta-cholestane-3alpha,7alpha,12alpha,26-tetraol + dioxygen + 2 a reduced  adrenodoxin + 2 H+ => (25R)-3alpha,7alpha,12alpha-trihydroxy-5beta-cholestan-26-al + 2 H2O + 2 an oxidized adrenodoxin
- ModelSEED rxn41756 (cholestanetetrol 26-dehydrogenase): O2 + 2 H+ + 5beta-Cholestane-3alpha,7alpha,12alpha,26-tetrol + 2 Reduced-adrenal-ferredoxins = 2 H2O + 3alpha,7alpha,12alpha-Trihydroxy-5beta-cholestan-26-al + 2 Oxidized-adrenal-ferredoxins
